Organism: Chlorobaculum parvum (strain DSM 263 / NCIMB 8327) (Chlorobium vibrioforme subsp. thiosulfatophilum)

Member: Phosphate acyltransferase, gene plsX (Cpar_0132), UniProt B3QRN8, EC 2.3.1.274
  a fatty acyl-[ACP] + phosphate = an acyl phosphate + holo-[ACP] [RHEA:42292]
  Location: Cytoplasm
  Function: Catalyzes the reversible formation of acyl-phosphate (acyl-PO(4)) from acyl-[acyl-carrier-protein] (acyl-ACP). This enzyme utilizes acyl-ACP as fatty acyl donor, but not acyl-CoA.
  Evidence for the pathway: by sequence model
Member: Glycerol-3-phosphate acyltransferase, gene plsY (Cpar_2001), UniProt B3QLQ4, EC 2.3.1.275
  an acyl phosphate + sn-glycerol 3-phosphate = a 1-acyl-sn-glycero-3-phosphate + phosphate [RHEA:34075]
  Location: Cell inner membrane; Multi-pass membrane protein
  Function: Catalyzes the transfer of an acyl group from acyl-phosphate (acyl-PO(4)) to glycerol-3-phosphate (G3P) to form lysophosphatidic acid (LPA). This enzyme utilizes acyl-phosphate as fatty acyl donor, but not acyl-CoA or acyl-ACP.
  Evidence for the pathway: by sequence model

Pathway: phospholipid metabolism (lipid metabolism) in Chlorobaculum parvum (strain DSM 263 / NCIMB 8327) (Chlorobium vibrioforme subsp. thiosulfatophilum).
